# (-)-Menthol
KEGG compound C00400
Also called: L-Menthol

[Properties]
  Formula: C10H20O
  Exact mass: 156.1514
  Mol weight: 156.26

[Reactions]
  (-)-Menthol + NADP+ <=> (-)-Menthone + NADPH + H+ (R02177, EC 1.1.1.207)
  (-)-Menthol + Oxygen + NADPH + H+ <=> p-Menthane-3,8-diol + NADP+ + H2O (R02178, EC 1.14.13.46)
  UDP-glucose + (-)-Menthol <=> UDP + (-)-Menthyl O-beta-D-glucoside (R02179, EC 2.4.1.127)
  Acetyl-CoA + (-)-Menthol <=> CoA + (-)-Menthyl acetate (R08530, EC 2.3.1.69)

[Pathways]
  Monoterpenoid biosynthesis (map00902)
  Biosynthesis of secondary metabolites (map01110)
  Inflammatory mediator regulation of TRP channels (map04750)

[Classification]
  Lipids > PR  Prenol lipids > PR01 Isoprenoids > PR0102 C10 isoprenoids (monoterpenes) > PR010209 Menthane monoterpenoids
  Phytochemical compounds > Terpenoids > Monoterpenoids (C10) > Cyclic monoterpenes
  Secondary metabolites in pathway maps [br08011.html] > Biosynthetic pathways and modules of secondary metabolites

[Comment]
  Same as: D00064

[Cross-references]
  CAS: 2216-51-5
  PubChem: 3690
  LIPIDMAPS: LMPR0102090001
  KNApSAcK: C00000810
  NIKKAJI: J9.251G
